Dual role of reactive astrocytes
Spinal astrocytes involved in the pathogenesis and treatment of neuropathic pain. Xiangmiao Li, et al. Front Cell Neurosci. 2025;19(NA). PMC11885516, F2

The dual role of reactive astrocytes. Existing studies generally agree that in subjects with NP, activated spinal astrocytes exhibit an A1 phenotype and promote the development of pain. Ror2 in spinal astrocytes regulates c-JUN and C3aR expression, leading to mechanical hyperalgesia and cold allodynia by increasing A1 astrocyte numbers. LPAR6 activation through ROCK2 increases A1 astrocytes and decreases A2 astrocytes via the NF-κB pathway, promoting neuropathic pain. The Notch signaling pathway also induces A1 astrocyte transformation, further advancing neuropathic pain. Reduced JMJD8 expression in spinal dorsal horn astrocytes promotes mechanical allodynia and thermal hyperalgesia by activating A1 astrocytes and increasing TNF-α and IL-6 secretion. However, activated astrocytes can also have beneficial effects on neuropathic pain. Neuronal IL-1α stimulates TGFβ signaling in spinal astrocytes, reducing glutamate release and alleviating NP. Ror2, receptor tyrosine kinase like orphan receptor 2; C3aR, complement C3a receptor; LPAR6, lysophosphatidic acid receptor 6; ROCK2, rho associated coiled-coil containing protein kinase 2; NF-κB, nuclear factor-κB; JMJD8, jumonji domain containing 8; TNF-α, tumor necrosis factor α; IL-6, interleukin-6; NICD, notch intracellular domain; Hes1, hes family BHLH transcription factor 1; IL-1α, interleukin 1α; IL-1R1, interleukin 1 receptor type 1; TGF-β1, transforming growth factor-β1; TGFR, TGFβ receptor; Glu, glumate

Automatic matches of the figure's words to Homo sapiens gene names (unchecked): ROR2, HES1, IL1R1, NOTCH1, ROCK2, TNF
